TGFB/Smad signaling modulated by GM3 ganglioside
Deciphering the role of glycolipids as emerging therapeutic targets in EMT-driven cancer progression. Arpita Mukherjee, et al. Discov Oncol. 2026 Dec;17(NA). PMC13125644, F2

Regulation of TGF-β/Smad signaling modulated by GM3 ganglioside. Schematic representation showing the TGF-β/Smad signaling pathway and its modulation by the ganglioside GM3. Upon ligand-receptor interaction, TGF-β receptor type II (TGF-β RII) recruits and phosphorylates of TGF-β receptor I (TGF-β RI/ALK5), leads to the activation of SMAD2 and SMAD3. SMAD2/3 form a complex with SMAD4, and translocate into the nucleus where they regulate the key transcription factors such as snail, slug, twist and ZEB1/ZEB2 that drive EMT and ultimately involved in cell-migration, invasion, and metastasis. Modified Images provided by Servier Medical Art (https://smart.servier.com), licensed under CC BY 4.0 (https://creativecommons.org/licenses/by/4.0/)

Candidate Homo sapiens genes, from OCR of the figure and alias matching: ST3GAL5, ZEB2, ZEB1, CDH1, CDH2
